MNXR103077: Phosphatidic acid phosphatase (C16:0, C18:2)

Reaction: Diacylglycerol (homo sapiens, C16:0, C18:2) + phosphate = Phosphatidic acid (homo sapiens, C16:0, C18:2) + H2O
Not balanced or not checked.
Compounds:
- Diacylglycerol (homo sapiens, C16:0, C18:2) (MNXM145895; biggM:dag_hs_16_0_18_2)
- phosphate (MNXM9; chebi:43474), HO4P, charge -2, SMILES [H]OP(=O)([O-])[O-]
- Phosphatidic acid (homo sapiens, C16:0, C18:2) (MNXM146430; biggM:pa_hs_16_0_18_2)
- H2O (WATER; mnx:WATER), H2O, charge 0, SMILES [H]O[H]

The same reaction in each source database:
- BiGG PPAP_16_0_18_2 (Phosphatidic acid phosphatase (C16:0, C18:2)): Phosphate + Diacylglycerol (homo sapiens, C16:0, C18:2) = H2O H2O + Phosphatidic acid (homo sapiens, C16:0, C18:2)
